NUDT1: innate immunity interactions
Curated in InnateDB. Organism: Homo sapiens.

ACY1 interacts with NUDT1 (physical association). two hybrid, PMID 25416956